Regulon: qsuR regulon
Species: Corynebacterium glutamicum ATCC 13032
Database: Abasy Atlas
Regulator gene: cg0500

Activated targets (5):
- aroQ (cg0503), 3-dehydroquinate dehydratase: strong evidence
- qsuD (cg0504), quinate/shikimate dehydrogenase: strong evidence
- cg0501, integral membrane transport protein: strong evidence
- qsuR (cg0500), LysR family transcriptional regulator: weak evidence
- cg0502, phosphate isomerase/epimerase: strong evidence
